One subsystem of Genome-scale metabolic model of Staphylococcus epidermidis ATCC 12228 (BioModels MODEL2012220002), a genome-scale metabolic model of Staphylococcus epidermidis ATCC 12228: 15 reactions and 25 genes.

1. Carbamate kinase, EC 2.7.2.2
   ATP + CO2 + Ammonium <-> ADP + Carbamoyl phosphate + 2 H+  (cytosol)
   Genes: NP_763783.1

2. Ornithine carbamoyltransferase, EC 2.1.3.3
   Carbamoyl phosphate + Ornithine <-> L-Citrulline + H+ + Phosphate  (cytosol)
   Genes: NP_763658.1 or NP_763784.1 or NP_765771.1

3. Argininosuccinate synthase, EC 6.3.4.5
   L-Aspartate + ATP + L-Citrulline -> AMP + N(omega)-(L-Arginino)succinate + H+ + Diphosphate  (cytosol)
   Genes: NP_764212.1

4. Argininosuccinate lyase, EC 4.3.2.1
   N(omega)-(L-Arginino)succinate -> L-Arginine + Fumarate  (cytosol)
   Genes: NP_764211.1

5. Arginine deiminase, EC 3.5.3.6
   L-Arginine + H2O -> L-Citrulline + Ammonium  (cytosol)
   Genes: NP_765772.1

6. Arginine deiminase, EC 3.5.3.6
   L-Arginine + H2O -> L-Citrulline + Ammonium  (cytosol)
   Genes: NP_763661.1

7. Urease, EC 3.5.1.5
   2 H+ + H2O + Urea -> CO2 + 2 Ammonium  (cytosol)
   Genes: NP_765416.2 and NP_765417.1 and NP_765418.1 and NP_765419.1 and NP_765420.1 and NP_765421.1 and NP_765422.1

8. Acetylglutamate kinase, EC 2.7.2.8
   N-Acetyl-L-glutamate + ATP -> N-Acetyl-L-glutamyl 5-phosphate + ADP  (cytosol)
   Genes: NP_764765.1

9. N-acetyl-g-glutamyl-phosphate reductase, EC 1.2.1.38
   N-Acetyl-L-glutamyl 5-phosphate + H+ + NADPH -> N-Acetyl-L-glutamate 5-semialdehyde + NADP+ + Phosphate  (cytosol)
   Genes: NP_764767.1

10. Acetylornithine transaminase, EC 2.6.1.11
   N-Acetyl-L-glutamate 5-semialdehyde + L-Glutamate -> N2-Acetyl-L-ornithine + 2-Oxoglutarate  (cytosol)
   Genes: NP_764764.1

11. Ornithine transacetylase, EC 2.3.1.35
   N2-Acetyl-L-ornithine + L-Glutamate -> N-Acetyl-L-glutamate + Ornithine  (cytosol)
   Genes: NP_763868.1 or NP_764766.1

12. N-acetylglutamate synthase, EC 2.3.1.1
   Acetyl-CoA + L-Glutamate -> N-Acetyl-L-glutamate + CoA + H+  (cytosol)
   Genes: NP_764766.1

13. Glutamine synthetase, EC 6.3.1.2
   ATP + L-Glutamate + Ammonium -> ADP + L-Glutamine + H+ + Phosphate  (cytosol)
   Genes: NP_764542.1

14. Phosphoribosylformylglycinamidine synthase, EC 6.3.5.3
   ATP + N2-Formyl-N1-(5-phospho-D-ribosyl)glycinamide + L-Glutamine + H2O -> ADP + 2-(Formamido)-N1-(5-phospho-D-ribosyl)acetamidine + L-Glutamate + H+ + Phosphate  (cytosol)
   Genes: NP_764320.1 and NP_764321.1 and NP_764322.1

15. Glutamate dehydrogenase  NAD, EC 1.4.1.2, 1.4.1.3, 1.4.1.4
   L-Glutamate + H2O + NAD+ -> 2-Oxoglutarate + H+ + NADH + Ammonium  (cytosol)
   Genes: NP_764209.1

Genes: NP_764765.1, NP_764766.1, NP_764764.1, NP_764767.1, NP_765772.1, NP_764211.1, NP_764212.1, NP_763783.1, NP_764542.1, NP_764209.1, NP_763658.1, NP_763784.1, NP_765771.1, NP_763868.1, NP_764320.1, NP_764321.1, NP_764322.1, NP_765416.2, NP_765417.1, NP_765418.1, NP_765419.1, NP_765420.1, NP_765421.1, NP_765422.1, NP_763661.1

Subsystem: sep00220